# hsa-miR-4464

Organism: Mus musculus
Source: miRTarBase
Content: experimentally tested microRNA to target interactions; genes are those of the organism named

Weak evidence from HITS-CLIP聽, PMID 24038734 (1):
Hmox1
